Reaction: 3-methylxanthine + Methylated-methyl-acceptors = theophylline + a demethylated methyl acceptor
Not balanced or not checked.

The same reaction in each source database:
- ModelSEED: Theophylline + Demethylated-methyl-acceptors = 3-Methylxanthine + Methylated-methyl-acceptors

Names: RXN-11545.c

Source identifiers: ModelSEED rxn21925
MetaNetX MNXR176078
